# long-chain acyl-[acp]:L-phenylalanine N-acyltransferase
KEGG reaction R13432

## Equation
11-Methyldodecanoyl-[acp] + L-Phenylalanine <=> Acyl-carrier protein + N-(11-Methyldodecanoyl)-L-phenylalanine

## Compounds
* L-Phenylalanine (C00079, C9H11NO2)
* Acyl-carrier protein (C00229, HSR)
* 11-Methyldodecanoyl-[acp] (C22992)
* N-(11-Methyldodecanoyl)-L-phenylalanine (C22993)

## Enzymes
* long-chain acyl-[acp]:L-phenylalanine N-acyltransferase (EC 2.3.1.327)
